# References for The LHFPL Tetraspan Protein (LTSP) Family (TC 1.A.82)

Beurg, M., A.C. Goldring, and R. Fettiplace. (2015). The effects of Tmc1 Beethoven mutation on mechanotransducer channel function in cochlear hair cells. J Gen Physiol 146: 233-243.
Beurg, M., W. Xiong, B. Zhao, U. Müller, and R. Fettiplace. (2015). Subunit determination of the conductance of hair-cell mechanotransducer channels. Proc. Natl. Acad. Sci. USA 112: 1589-1594.
Chou, A., A. Lee, K.J. Hendargo, V.S. Reddy, M.A. Shlykov, H. Kuppusamykrishnan, A. Medrano-Soto, and M.H. Saier, Jr. (2017). Characterization of the Tetraspan Junctional Complex (4JC) superfamily. Biochim. Biophys. Acta. 1859: 402-414.
Davenport, E.C., V. Pendolino, G. Kontou, T.P. McGee, D.F. Sheehan, G. López-Doménech, M. Farrant, and J.T. Kittler. (2017). An Essential Role for the Tetraspanin LHFPL4 in the Cell-Type-Specific Targeting and Clustering of Synaptic GABA Receptors. Cell Rep 21: 70-83.
Fettiplace, R. (2016). Is TMC1 the Hair Cell Mechanotransducer Channel? Biophys. J. 111: 3-9.
Ge, J., J. Elferich, A. Goehring, H. Zhao, P. Schuck, and E. Gouaux. (2018). Structure of mouse protocadherin 15 of the stereocilia tip link in complex with LHFPL5. Elife 7:.
Han, W., R.D. Shepard, and W. Lu. (2020). Regulation of GABARs by Transmembrane Accessory Proteins. Trends Neurosci. [Epub: Ahead of Print]
Lumpkin, E.A., K.L. Marshall, and A.M. Nelson. (2010). The cell biology of touch. J. Cell Biol. 191: 237-248.
Maeda, R., K.S. Kindt, W. Mo, C.P. Morgan, T. Erickson, H. Zhao, R. Clemens-Grisham, P.G. Barr-Gillespie, and T. Nicolson. (2014). Tip-link protein protocadherin 15 interacts with transmembrane channel-like proteins TMC1 and TMC2. Proc. Natl. Acad. Sci. USA 111: 12907-12912.
Mahendrasingam, S. and D.N. Furness. (2019). Ultrastructural localization of the likely mechanoelectrical transduction channel protein, transmembrane-like channel 1 (TMC1) during development of cochlear hair cells. Sci Rep 9: 1274.
Ogun, O. and M. Zallocchi. (2014). Clarin-1 acts as a modulator of mechanotransduction activity and presynaptic ribbon assembly. J. Cell Biol. 207: 375-391.
Petit, M.M., E.F. Schoenmakers, C. Huysmans, J.M. Geurts, N. Mandahl, and W.J. Van de Ven. (1999). LHFP, a novel translocation partner gene of HMGIC in a lipoma, is a member of a new family of LHFP-like genes. Genomics 57: 438-441.
Wu, Z. and U. Müller. (2016). Molecular Identity of the Mechanotransduction Channel in Hair Cells: Not Quiet There Yet. J. Neurosci. 36: 10927-10934.
Wu, Z., N. Grillet, B. Zhao, C. Cunningham, S. Harkins-Perry, B. Coste, S. Ranade, N. Zebarjadi, M. Beurg, R. Fettiplace, A. Patapoutian, and U. Müller. (2016). Mechanosensory hair cells express two molecularly distinct mechanotransduction channels. Nat Neurosci. [Epub: Ahead of Print]
Xiong, W., N. Grillet, H.M. Elledge, T.F. Wagner, B. Zhao, K.R. Johnson, P. Kazmierczak, and U. Müller. (2012). TMHS Is an Integral Component of the Mechanotransduction Machinery of Cochlear Hair Cells. Cell 151: 1283-1295.
Yu, X., Q. Zhao, X. Li, Y. Chen, Y. Tian, S. Liu, W. Xiong, and P. Huang. (2020). Deafness mutation D572N of TMC1 destabilizes TMC1 expression by disrupting LHFPL5 binding. Proc. Natl. Acad. Sci. USA 117: 29894-29903.
Zhao, B., Z. Wu, N. Grillet, L. Yan, W. Xiong, S. Harkins-Perry, and U. Müller. (2014). TMIE is an essential component of the mechanotransduction machinery of cochlear hair cells. Neuron. 84: 954-967.